MNXR160279: Phosphatidate phosphatase (14:0/18:0)

Reaction: 1,2-Diacyl-sn-glycerol(14:0/18:0) (MNXM1091502) + phosphate (MNXM9) = 1-tetradecanoyl-2-octadecanoyl-sn-glycerol-3-phosphate (MNXM1093516) + H2O (WATER)
Not balanced or not checked.
Compounds:
- 1,2-Diacyl-sn-glycerol(14:0/18:0) (MNXM1091502; biggM:12dgr140180)
- phosphate (MNXM9; chebi:43474), HO4P, charge -2, SMILES [H]OP(=O)([O-])[O-]
- 1-tetradecanoyl-2-octadecanoyl-sn-glycerol-3-phosphate (MNXM1093516; biggM:pa140180)
- H2O (WATER; mnx:WATER), H2O, charge 0, SMILES [H]O[H]

The same reaction in each source database:
- BiGG PAPA_MYRS_STC_c (Phosphatidate phosphatase (14:0/18:0)): Phosphate + 1,2-Diacyl-sn-glycerol(14:0/18:0) = H2O H2O + 1-tetradecanoyl-2-octadecanoyl-sn-glycerol-3-phosphate
